SPRED2 (sprouty-related, EVH1 domain containing 2)
Signalling relations curated in SPIKE. Organism: Homo sapiens.

- Member of: SPRED1/2 (family)
- Upstream: MYC inhibits (-) SPRED2 by transcription regulation. MYC putative target genes [Zeller 2006, PMID 17093053]